Organism: Lactococcus lactis subsp. lactis Il1403
Source: RegPrecise 3
Regulator type: Transcription factor
Regulation mode: repressor (activator)
Size: 21 genes in 9 operons
Method: comparative genomics reconstruction; positions are relative to the first gene's start codon

Regulated operons:
Operon cysD
  Site: TCCATTAAAAAATCATATCGA at -172 (score 4.2)
  cysD (L75975): O-acetylhomoserine sulfhydrylase (EC 2.5.1.49)
Operon dfpB-dfpA-panT
  Site: TTGAAAAAATATTTTTATTAG at -59 (score 4.8)
  dfpB (L167675): Phosphopantothenoylcysteine synthetase (EC 6.3.2.5)
  dfpA (L166912): Phosphopantothenoylcysteine decarboxylase (EC 4.1.1.36)
  panT (L166479): Core component PanP of predicted pantothenate ECF transporter
Operon tcyA-tcyB-tcyC
  Site: GCTATAAGTTTTTTTTATGGC at -77 (score 5.1)
  tcyA (L162009): Cystine ABC transporter, substrate-binding protein
  tcyB (L163056): Cystine ABC transporter, permease protein
  tcyC (L164012): Cystine ABC transporter, ATP-binding protein
Operon plpA-plpB-plpC-plpD-metP-metN
  Site: TTTATAAATTAAACTTAAAAA at -514 (score 4.4)
  plpA (L117444): Methionine ABC transporter, substrate-binding protein
  plpB (L118475): Methionine ABC transporter, substrate-binding protein
  plpC (L119452): Methionine ABC transporter, substrate-binding protein
  plpD (L120334): Methionine ABC transporter, substrate-binding protein
  metP (L121289): Methionine ABC transporter, permease protein
  metN (L122401): Methionine ABC transporter, ATP-binding protein
Operon gshT
  Site: GTCATAAATCTTTTTTATGGT at -136 (score 4.7)
  gshT (L121253): Predicted glutathione ABC transporter, substrate-binding protein
Operon metB2-cysK
  Site: GCTATAAAAAAATCTTATAGC at -79 (score 5.3)
  metB2 (L0181): Cystathionine gamma-lyase (EC 4.4.1.1)
  cysK (L0089): Cysteine synthase (EC 2.5.1.47)
Operon cysK
  Site: ATCATAAATTTTTTTTAGAGC at -87 (score 4.5)
  cysK (L0088): Cysteine synthase (EC 2.5.1.47)
Operon metE-metF
  Sites: ATCATATTAAAAATGTATTAT at -76 (score 4.1); TTGATAAGATAGACCTATTAA at -39 (score 4.7)
  metE (L0100): 5-methyltetrahydropteroyltriglutamate--homocysteine methyltransferase (EC 2.1.1.14)
  metF (L0099): 5,10-methylenetetrahydrofolate reductase (EC 1.5.1.20)
Operon metA-metB1
  Site: GCCATAGGCAAGTTTTATTAT at -132 (score 4.3)
  metA (L0101): Homoserine O-succinyltransferase (EC 2.3.1.46)
  metB1 (L0102): Cystathionine gamma-synthase (EC 2.5.1.48)

Regulon: CmbR regulon
Biological process: Cysteine metabolism
Effector: O-acetyl-L-serine
Regulator family: LysR
Regulator locus tag: L0219
Regulog: CmbR - Streptococcaceae
